# Rho GDP-dissociation inhibitor 3 (gene ARHGDIG, UniProt Q99819, HMDBP01780, locus 16p13.3); also called Rho GDI 3, Rho-GDI gamma

Organism: Homo sapiens
Location: Cytoplasm
General function: Involved in Rho GDP-dissociation inhibitor activity
Specific function: Inhibits GDP/GTP exchange reaction of RhoB. Interacts specifically with the GDP- and GTP-bound forms of post- translationally processed Rhob and Rhog proteins, both of which show a growth-regulated expression in mammalian cells. Stimulates the release of the GDP-bound but not the GTP-bound RhoB protein. Also inhibits the GDP/GTP exchange of RhoB but shows less ability to inhibit the dissociation of prebound GTP
Domains: Rho_GDI (PF02115)

## Associated metabolites
Guanosine triphosphate; Guanosine diphosphate

## Gene Ontology
Component: cytoplasm; intracellular part; cell part
Function: rho gdp-dissociation inhibitor activity; gdp-dissociation inhibitor activity; small gtpase regulator activity; enzyme regulator activity; nucleoside-triphosphatase regulator activity; gtpase regulator activity

## References
PMID 15489334, PMID 15616553, PMID 11157797, PMID 9113980, PMID 9787082